4-amino-2-methyl-5-diphosphomethylpyrimidine biosynthesis II

Organisms with evidence: Escherichia coli str. K-12 substr. MG1655, Homo sapiens, Saccharomyces cerevisiae, Arabidopsis thaliana, Triticum aestivum, Candida albicans, Bacillus subtilis subsp. subtilis str. 168
Source: MetaCyc

Reactions in order:
1. pyridoxine [out] + H+ [out] => pyridoxine + H+ (RXN3O-9919)
   enzyme: pyridoxine:proton symport, gene not recorded
2. ATP + pyridoxine => H+ + ADP + pyridoxine 5'-phosphate (EC 2.7.1.35; PNKIN-RXN)
   enzyme: pyridoxal kinase [Escherichia coli], encoded by pdxK (b2418); cofactors: Mg2+, K+; inhibited by pyridoxal 5'-phosphate, AMP (competitive), pyridoxal, 5-deoxypyridoxal (competitive); located in cytosol
   enzyme: pyridoxal kinase [Homo sapiens], encoded by PDXK (PRED79)
   enzyme: pyridoxine kinase [Escherichia coli], encoded by pdxK (b2418); cofactors: Mg2+; located in cytosol
   enzyme: pyridoxine kinase [Saccharomyces cerevisiae], encoded by BUD16 (YEL029C)
3. oxygen + pyridoxine 5'-phosphate => hydrogen peroxide + pyridoxal 5'-phosphate (EC 1.4.3.5; PNPOXI-RXN)
   enzyme: pyridoxine 5'-phosphate oxidase [Saccharomyces cerevisiae], encoded by PDX3 (YBR035C); cofactors: FMN
   enzyme: pyridoxine 5'-phosphate oxidase [Escherichia coli], encoded by pdxH (b1638); cofactors: FMN; inhibited by pyridoxal 5'-phosphate (mixed), 4-deoxypyridoxine 5'-phosphate (competitive); located in cytosol
   enzyme: pyridoxine 5'-phosphate oxidase [Arabidopsis thaliana], encoded by PPOX3 (At5g49970)
   enzyme: pyridoxine 5'-phosphate oxidase II, gene not recorded (protein pyridoxine/pyridoxamine 5'-phosphate oxidase); inhibited by Zn2+, Hg2+, Cd2+
   enzyme: pyridoxine-5'-phosphate oxidase [Homo sapiens], encoded by PNPO (Q9NVS9)
   enzyme: pyridoxine 5'-phosphate oxidase I, gene not recorded
   follows step 1
4. NADP+ + pyridoxine <=> H+ + NADPH + pyridoxal (EC 1.1.1.65; PYRIDOXINE-4-DEHYDROGENASE-RXN)
   enzyme: pyridoxine 4-dehydrogenase/pyridoxal reductase [Saccharomyces cerevisiae], encoded by YPR127W
   enzyme: pyridoxal reductase [Arabidopsis thaliana], encoded by PLR1 (At5g53580)
   enzyme: pyridoxine 4-dehydrogenase [Escherichia coli], encoded by pdxI (b1406); located in cytosol
   follows step 1
5. pyridoxal + ATP => pyridoxal 5'-phosphate + H+ + ADP (EC 2.7.1.35; PYRIDOXKIN-RXN)
   enzyme: pyridoxal kinase [Triticum aestivum], encoded by PdxK (Q69G22)
   enzyme: pyridoxal kinase [Saccharomyces cerevisiae], encoded by BUD16 (YEL029C)
   enzyme: pyridoxal kinase, gene not recorded (protein pyridoxal kinase subunit); activated by Zn2+
   enzyme: pyridoxal kinase [Escherichia coli], encoded by pdxY (b1636), pdxK (b2418); located in cytosol
   enzyme: pyridoxal kinase [Homo sapiens], encoded by PDXK (PRED79)
   enzyme: pyridoxal kinase [Arabidopsis thaliana], encoded by PK
   follows step 3
6. pyridoxal 5'-phosphate + an [HMP-P synthase]-L-lysine => an [HMP-P synthase]-(PLP-imine)-L-lysine + H2O + H+ (RXN3O-9962)
   no enzyme is linked to this step in the database
   follows step 3
7. an [HMP-P synthase]-(PLP-imine)-L-lysine + [an HMP-P synthase]-L-histidine + 4 H2O + 2 Fe3+ => 4-amino-2-methyl-5-(phosphooxymethyl)pyrimidine + an [HMP-P synthase]-3-(1-hydroxy-2-oxopropyl)-L-alanine + 3-oxopropanoate + 2 Fe2+ + 2 H+ + an [HMP-P synthase]-L-lysine (RXN3O-3797)
   enzyme: 4-amino-2-methyl-5-phosphomethylpyrimidine synthase [Saccharomyces cerevisiae], encoded by THI5 (YFL058W); cofactors: Fe2+
   enzyme: 4-amino-2-methyl-5-phosphomethylpyrimidine synthase [Candida albicans], encoded by THI5 (Q59X88)
8. 4-amino-2-methyl-5-(phosphooxymethyl)pyrimidine + ATP => 4-amino-2-methyl-5-(diphosphooxymethyl)pyrimidine + ADP (EC 2.7.4.7; PYRIMSYN3-RXN)
   enzyme: HMP-P kinase [Saccharomyces cerevisiae], encoded by THI20 (YOL055C)
   enzyme: phosphomethylpyrimidine kinase [Escherichia coli], encoded by thiD (b2103); located in cytosol
   enzyme: hydroxymethylpyrimidine phosphate (HMP-P) kinase [Saccharomyces cerevisiae], encoded by THI21 (YPL258C)
   enzyme: 4-amino-2-methyl-5-hydroxymethylpyrimidine phosphate kinase [Arabidopsis thaliana], encoded by TH1 (At1g22940)
   enzyme: 4-amino-2-methyl-5-phosphomethylpyrimidine kinase [Bacillus subtilis], encoded by thiD (BSU11710)

Genes (18): pdxK, PDXK, BUD16, PDX3, pdxH, PPOX3, PNPO, YPR127W, PLR1, pdxI, PdxK, pdxY, PK, THI5, THI20, thiD, THI21, TH1

Identifier: PWY-7282
Pathway class: 4-amino-2-methyl-5-diphosphomethylpyrimidine biosynthesis
Linked pathways: 4-amino-2-methyl-5-(diphosphooxymethyl)pyrimidine -> thiamine diphosphate biosynthesis IV (eukaryotes); pyridoxal 5'-phosphate -> pyridoxal 5'-phosphate biosynthesis II; 5-phospho-α-D-ribose 1-diphosphate -> PRPP biosynthesis; 4-amino-2-methyl-5-(phosphooxymethyl)pyrimidine -> hydroxymethylpyrimidine salvage
Expected taxonomic range: Fungi
